Ortholog: voltage-gated sodium channel
KEGG ortholog K08714
Symbol: VGSC

[Functional classification]
- KEGG Orthology (KO) > Brite Hierarchies > Protein families: signaling and cellular processes > Transporters
- Transporters > Other transporters > Pores ion channels

[Cross-references]
- TC: 1.A.1.14

[References]
- Ren D et al. A prokaryotic voltage-gated sodium channel. Science 294:2372-5 (2001) PMID:11743207 [B.halodurans]
- Koishi R et al. A superfamily of voltage-gated sodium channels in bacteria. J Biol Chem 279:9532-8 (2004) PMID:14665618
